TOX2 (Homo sapiens): relations recorded in Comparative Toxicogenomics Database
Pathway Commons computed the links between genes from records about chemicals. Many just mean that two genes share a chemical or a treatment in the cited papers.

TOX2 has its expression controlled by NOG [PMID 27188386].
TOX2 is affected by 2-palmitoylglycerol [PMID 37199045]; 5-aza-2'-deoxycytidine [PMID 23300844]; Aflatoxin B2 alpha [PMID 30157460]; Arsenic [PMID 25304211]; CH-223191 [PMID 29704546]; N(alpha)-methyl-L-tryptophan [PMID 31054353]; Resveratrol [PMID 23557933]; S-(1,2-dichlorovinyl)-L-cysteine [PMID 35811015]; aflatoxin B1 [PMID 30157460]; aldehyde [PMID 25014914]; belinostat [PMID 26272509, 27188386]; benzo[a]pyrene [PMID 27901495]; benzo[a]pyrene diol epoxide I [PMID 19150397, 20382639]; bisphenol A [PMID 25047013, 31601247]; butanal [PMID 26079696]; carbamazepine [PMID 25979313]; cisplatin [PMID 19561079, 23300844]; cyclosporin A [PMID 27989131]; disodium selenite [PMID 24383545]; dorsomorphin [PMID 27188386]; entinostat [PMID 27188386]; ethanol [PMID 29432896]; fulvestrant [PMID 31601247]; gold molecular entity [PMID 34973136]; lipopolysaccharide [PMID 35811015].
TOX2 is affected by medroxyprogesterone acetate [PMID 20843944]; panobinostat [PMID 26272509, 27188386]; pentanal [PMID 26079696]; phenylmercury acetate [PMID 26272509, 27188386]; poly(ethylene glycol) [PMID 24888373]; propanal [PMID 26079696]; succimer [PMID 26378955]; temozolomide [PMID 31758290]; thimerosal [PMID 27188386]; trichostatin A [PMID 24935251]; valproic acid [PMID 23179753, 24383497, 24935251, 25979313, 26272509, 27188386 and 2 more].